Insights into Eyestalk Ablation Mechanism to Induce Ovarian Maturation in the Black Tiger Shrimp
Insights into Eyestalk Ablation Mechanism to Induce Ovarian Maturation in the Black Tiger Shrimp. Umaporn Uawisetwathana, et al. PLoS One. 2011;6(9):e24427. PMC3168472, F5

The gonadotropin-releasing hormone (GnRH) signaling pathway, calcium signaling pathway, and progesterone-mediated oocyte maturation were identified as putative affected pathways containing early induced genes after the eyestalk ablation. The lighter red boxes represent the genes whose expression levels were induced more than 2 fold, whereas the dark red boxes represent the genes whose expression levels were induced less than 2 fold at Day 1 after the ablation. Abbreviation: GnRHR: gonadotropin-releasing hormone receptor; G q/11: guanine nucleotide-binding protein G(q) subunit alpha; PLC beta: phospholipase C beta; InsP3: inositol-1,4,5-triphosphate; IP3R: inositol-1,4,5-triphosphate receptor; CALR: calreticulin; ER: endoplasmic reticulum; Ca2+: Calcium ion; CaM: calmodulin; CaMK: calmodulin kinase; CaN: calcineurinB; PMCA: Ca2+ transporting ATPase; GPCR?: G protein-coupled receptor; G: guanine nucleotide-binding protein G(i) subunit alpha; AC: adenylate cyclase; PKA: cAMP-dependent protein kinase; Cdc25: cell division cycle25; Cdc2: cell division cycle2; CycB: cyclinB; MAPK: mitogen-activated protein kinase; Rsk1/2: p90 ribosomal S6 kinase; Myt1: membrane-associated tryrosine and threonine-specific cdc2 inhibitor kinase.
